Caption: Schematic illustration of aerobic glycolysis in cancer cells (GLUTs—glucose transporters; MCTs—monocarboxylate transporters; PPP—pentose phosphate pathway; PEP—phosphophenol pyruvate; PKM2—pyruvate kinase isozyme M2). Pyruvate is preferentially shunted to lactate, resulting in increased lactate production. Oxidative metabolism persists at a low rate but is uncoupled from increased glycolysis.
Paper: 2-Deoxy-d-Glucose and Its Analogs: From Diagnostic to Therapeutic Agents. B. Pajak, et al. Int J Mol Sci. 2020 Jan;21(1):234. PMC6982256, F2
Pathway figure: Aerobic glycolysis in cancer cells (GLUTs—glucose transporters; MCTs—monocarboxylate transporters; PPP—pentose phosphate pathway; PEP—phosphophenol pyruvate; PKM2—pyruvate kinase isozyme M2)
